MNXR166454: hygromycin B 4-O-kinase

Reaction: H(+) + ADP + 4-O-phosphohygromycin B = ATP + hygromycin B
Mass and charge balanced.
Compounds:
- H(+) (MNXM1; mnx:PROTON), H, charge 1, SMILES [H+]
- ADP (MNXM40333; chebi:456216), C10H12N5O10P2, charge -3, SMILES NC1=NC=NC2=C1N=CN2[C@@H]1O[C@H](COP(=O)([O-])OP(=O)([O-])[O-])[C@@H](O)[C@H]1O
- 4-O-phosphohygromycin B (MNXM738140; chebi:59917), C20H39N3O16P, charge 1, SMILES C[NH2+][C@H]1C[C@@H]([NH3+])[C@H](O)[C@@H](O[C@@H]2O[C@H](CO)[C@H](O)[C@@H]3O[C@]4(O[C@H]23)O[C@H](C([NH3+])CO)[C@H](O)[C@H](O)[C@H]4O)[C@@H]1OP(=O)([O-])[O-]
- ATP (MNXM3; chebi:30616), C10H12N5O13P3, charge -4, SMILES NC1=NC=NC2=C1N=CN2[C@@H]1O[C@H](COP(=O)([O-])OP(=O)([O-])OP(=O)([O-])[O-])[C@@H](O)[C@H]1O
- hygromycin B (MNXM732868; chebi:57971), C20H40N3O13, charge 3, SMILES C[NH2+][C@H]1C[C@@H]([NH3+])[C@H](O)[C@@H](O[C@@H]2O[C@H](CO)[C@H](O)[C@@H]3O[C@]4(O[C@H]23)O[C@H](C([NH3+])CO)[C@H](O)[C@H](O)[C@H]4O)[C@@H]1O
EC numbers: 2.7.1.163 (hygromycin B 4-O-kinase)

The same reaction in each source database:
- Rhea 26064: hygromycin B + ATP = 4-O-phosphohygromycin B + ADP + H(+)
